Reaction: (6Z,9Z,12Z)-hexadecatrienoyl-CoA (C16:3) + (R)-carnitine = (6Z,9Z,12Z)-hexadecatrienoyl-l-carnitine + CoA
Not balanced or not checked.
Compounds:
- (6Z,9Z,12Z)-hexadecatrienoyl-CoA (C16:3) (MNXM1093120; biggM:hd6912coa)
- (R)-carnitine (MNXM1105737; chebi:16347), C7H15NO3, charge 0, SMILES C[N+](C)(C)C[C@H](O)CC(=O)[O-]
- (6Z,9Z,12Z)-hexadecatrienoyl-l-carnitine (MNXM1093121; biggM:hd6912crn)
- CoA (MNXM727276; chebi:57287), C21H32N7O16P3S, charge -4, SMILES CC(C)(COP(=O)([O-])OP(=O)([O-])OC[C@H]1O[C@@H](N2C=NC3=C2N=CN=C3N)[C@H](O)[C@@H]1OP(=O)([O-])[O-])[C@@H](O)C(=O)NCCC(=O)NCCS

The same reaction in each source database:
- BiGG: L-Carnitine + (6Z,9Z,12Z)-hexadecatrienoyl-CoA (C16:3) = Coenzyme A + (6Z,9Z,12Z)-hexadecatrienoyl-l-carnitine
- BiGG: Coenzyme A + (6Z,9Z,12Z)-hexadecatrienoyl-l-carnitine = L-Carnitine + (6Z,9Z,12Z)-hexadecatrienoyl-CoA (C16:3)

Names: Carnitine acyltransferase II ((6Z,9Z,12Z)-hexadecatrienoyl-CoA forming); Carnitine acyltransferase (C16:3(6Z,9Z,12Z))

Source identifiers: BiGG CAT21636Z9Z12Z_m, BiGG CATC1636Z9Z12Z_c
MetaNetX MNXR155048
